3-oxoisoapionate (cpd38098) in ModelSEED biochemistry

formula C5H7O6, charge -1; SMILES O=C([O-])C(O)(CO)C(=O)CO; InChIKey HBARXKFONQENLN-UHFFFAOYSA-M

Synonyms: 2,4-dihydroxy-2-(hydroxymethyl)-3-oxobutanoate

MetaCyc CPD-22561; ChEBI 141353

Formed in:
- NAD + D-apionate <=> NADH + H+ + 3-oxoisoapionate (rxn54207)
- NAD + D-apionate <=> NADH + H+ + 3-oxoisoapionate (rxn57552)
Consumed in:
- H+ + 3-oxoisoapionate => CO2 + L-Erythrulose (rxn54209)
- ATP + 3-oxoisoapionate <=> ADP + H+ + 3-oxoisoapionate 4-phosphate (rxn54212)